A lipid-related gene of Macaca mulatta (LIPID MAPS Proteome Database).

KEGG pathways: Lysine degradation
GO function: chromatin binding (IEA); histone-lysine N-methyltransferase activity (IEA); transcription cofactor activity (IEA); zinc ion binding (IEA)
GO process: gastrulation with mouth forming second (IEA); positive regulation of transcription, DNA-templated (IEA)
GO component: nucleus (IEA)
Domains: AWS domain; PWWP domain; Post-SET domain; SET domain; Zinc finger, FYVE/PHD-type; Zinc finger, PHD-finger; Zinc finger, PHD-type; Zinc finger, PHD-type, conserved site; Zinc finger, RING-type; Zinc finger, RING/FYVE/PHD-type

Together, these records describe Nsd1, nuclear receptor binding SET domain protein 1 (Macaca mulatta).